Paper: PMC6271011
Pathway figure: Synthetic pathway to triclosan-coumarin and triclosan-chromone hybrids
